Causal activity model. Organism: Homo sapiens.

1. alpha1-adrenergic receptor activity, enabled by ADRA1B [sequence similarity: GO_REF:0000024]
   input: GNAQ [PMID 37563160]
   occurs in: plasma membrane [PMID 24567387]
   part of: phospholipase C-activating G protein-coupled receptor signaling pathway (part of positive regulation of cardiac muscle hypertrophy) [PMID 37563160]
   small-molecule activator (+): (R)-adrenaline(1+)
   directly positively regulates (+) step 2 (GNAQ G protein activity)

2. G protein activity, enabled by GNAQ [direct assay: PMID 37991948]
   occurs in: plasma membrane [PMID 19001095]
   part of: phospholipase C-activating G protein-coupled receptor signaling pathway [PMID 37991948]
   directly positively regulates (+) step 3 (PLCB3 phosphatidylinositol-4,5-bisphosphate phospholipase C activity)

3. phosphatidylinositol-4,5-bisphosphate phospholipase C activity, enabled by PLCB3 [direct assay: PMID 9188725]
   occurs in: cytoplasm [PMID 29122926]
   output: 1,2-diacyl-sn-glycerol [PMID 9188725]; 1D-myo-inositol 1,4,5-trisphosphate(6-) [PMID 9188725]
   part of: phospholipase C-activating G protein-coupled receptor signaling pathway [PMID 20966218]

Gene products: ADRA1B, GNAQ, PLCB3

Model: Signaling by adrenaline mediated by ADRA1B receptor via G-alpha-q (phospholipase c-activating, IP3, DAG)_Cardiac hypertrophy (Human)